Target: ADORA1
Organism: Homo sapiens
Identifier: P30542
Protein name: Adenosine receptor A1

Regulation collected from pathway and interaction resources:
- ADA (Adenosine deaminase) activates ADORA1 [HPRD, SIGNOR, SPIKE; PMID 12150791, 9247966, 18680557, 16713569]
- GNAI2 (Guanine nucleotide-binding protein G(i) subunit alpha-2) acts on ADORA1 [CellTalkDB, EMBRACE, Fantom5, HINT, HPRD, Ramilowski2015, SPIKE, connectomeDB2020, iTALK; PMID 11369591, 29925945, 34497422, 16713569]
- ADO (2-aminoethanethiol dioxygenase) acts on ADORA1 [Cellinker; PMID 23994158]
- ENTPD1 (Ectonucleoside triphosphate diphosphohydrolase 1) acts on ADORA1 [CellChatDB, CellPhoneDB, Cellinker; PMID 21677139]
- GNAS (Neuroendocrine secretory protein 55) acts on ADORA1 [CellTalkDB, EMBRACE, Fantom5, HPRD, Ramilowski2015, iTALK; PMID 10521440]
- GNAS (Protein ALEX) acts on ADORA1 [CellTalkDB, EMBRACE, Fantom5, HPRD, Ramilowski2015, iTALK; PMID 10521440]
- GNAS (Guanine nucleotide-binding protein G(s) subunit alpha isoforms short) acts on ADORA1 [CellTalkDB, EMBRACE, Fantom5, HPRD, Ramilowski2015, iTALK; PMID 10521440]
- GNAS (Guanine nucleotide-binding protein G(s) subunit alpha isoforms XLas) acts on ADORA1 [CellTalkDB, EMBRACE, Fantom5, HPRD, Ramilowski2015, iTALK; PMID 10521440]
- NT5E+SLC29A1 complex acts on ADORA1 [CellChatDB, CellPhoneDB; PMID 32514148]
- NT5E+SLC29A2 complex acts on ADORA1 [CellChatDB, CellPhoneDB; PMID 32514148]
- NT5E+SLC29A3 complex acts on ADORA1 [CellChatDB, CellPhoneDB; PMID 32514148]
- NT5E+SLC29A4 complex acts on ADORA1 [CellChatDB, CellPhoneDB; PMID 32514148]
- TSHR (Thyrotropin receptor) acts on ADORA1 [Cellinker; PMID 28298427]
- Signalling regulators without a cited paper, each activates ADORA1: KNG1 [KEGG]
- ESR1 (Estrogen receptor) induces transcription of ADORA1 [DoRothEA-A, ExTRI, HTRI, HTRIdb, PAZAR, ReMap, TFe, DoRothEA confidence A; PMID 18414489, 19376833, 19935720]
- AR (Androgen receptor) induces transcription of ADORA1 [ExTRI, HTRIdb; PMID 16987234, 20610535]
- ESR2 (Estrogen receptor beta) induces transcription of ADORA1 [HTRI, HTRIdb, DoRothEA confidence D; PMID 19376833]
- GATA4 (Transcription factor GATA-4) induces transcription of ADORA1 [ExTRI, GEREDB, NTNU.Curated; PMID 10318839]
- NFKB1 (Nuclear factor NF-kappa-B p105 subunit) induces transcription of ADORA1 [RegNetwork, TRED, TRRUST, DoRothEA confidence A; PMID 9547356]
- NKX2-5 (Homeobox protein Nkx-2.5) induces transcription of ADORA1 [ExTRI, GEREDB, NTNU.Curated; PMID 10318839]
- RELA (Transcription factor p65) induces transcription of ADORA1 [TRRUST, DoRothEA confidence D; PMID 9547356]
- ZMYND8 (MYND-type zinc finger-containing chromatin reader ZMYND8) induces transcription of ADORA1 [SIGNOR; PMID 21620140]
- 60961 acts on ADORA1 [Guide2Pharma; PMID 14662005]
- Binding partners, no direction known: DRD1 [HPRD, SPIKE; PMID 10890919, 16713569]; EPB41L2 [HPRD, SPIKE; PMID 12974671, 16713569]; P2RY1 [HPRD, SPIKE; PMID 11390975, 16713569]

Intercellular roles and location: adhesion, cell adhesion, cell surface, extracellular, intracellular, plasma membrane, plasma membrane transmembrane, receptor, transmembrane